urb2 (ZFIN:ZDB-GENE-030131-2621)
Organism: Danio rerio
Type: Gene Ontology causal activity model

Annotated activities:
- urb2 acts causally upstream of or within regulation of hematopoietic stem cell differentiation [PMID 29470984]